MNXR166323: reaction in the MetaNetX namespace

Reaction: 2 oxidized [2Fe-2S]-[ferredoxin] (MNXM1089881) + all-trans-antheraxanthin (MNXM586) + H2O (WATER) = 2 reduced [2Fe-2S]-[ferredoxin] (MNXM1089882) + all-trans-zeaxanthin (MNXM1364630) + O2 (MNXM735438)
Not balanced or not checked.
Compounds:
- oxidized [2Fe-2S]-[ferredoxin] (MNXM1089881; rheaG:10000)
- all-trans-antheraxanthin (MNXM586; chebi:27867), C40H56O3, charge 0, SMILES CC1=C(/C=C/C(C)=C/C=C/C(C)=C/C=C/C=C(C)/C=C/C=C(C)/C=C/[C@@]23O[C@]2(C)C[C@@H](O)CC3(C)C)C(C)(C)C[C@H](O)C1
- H2O (WATER; mnx:WATER), H2O, charge 0, SMILES [H]O[H]
- reduced [2Fe-2S]-[ferredoxin] (MNXM1089882; rheaG:10001)
- all-trans-zeaxanthin (MNXM1364630; chebi:27547), C40H56O2, charge 0, SMILES CC1=C(/C=C/C(C)=C/C=C/C(C)=C/C=C/C=C(C)/C=C/C=C(C)/C=C/C2=C(C)C[C@@H](O)CC2(C)C)C(C)(C)C[C@H](O)C1
- O2 (MNXM735438; chebi:15379), O2, charge 0, SMILES O=O

The same reaction in each source database:
- Rhea 24084: all-trans-zeaxanthin + 2 reduced [2Fe-2S]-[ferredoxin] + O2 + 2 H(+) = all-trans-antheraxanthin + 2 oxidized [2Fe-2S]-[ferredoxin] + H2O
